Candidate Homo sapiens genes, from OCR of the figure and alias matching: LRP6, LRP5, APC, GSK3B, AXIN2, CD63, CTNNB1, TIMP1

Caption: Proposed model for TIMP-1–mediated suppression of the Wnt/β-catenin pathway via let-7f in human mesenchymal stem cells (hMSCs). (A) The hMSCs secrete TIMP-1, which can bind to the exterior of the cell membrane. This action leads to the degradation of β-catenin by a complex containing axin 2. (B) In the absence of TIMP-1, intracellular let-7f miRNA accumulates, impeding the translation of its target gene axin 2 and allowing the stabilization of β-catenin and subsequent lymphoid-enhancer–binding factor-1/T-cell factor-1(TCF/LEF)–dependent transcription of Wnt/β-catenin target genes. Consequently, proliferation and differentiation into bone cells are promoted in TIMP-1–depleted hMSCs.
Paper: Tissue inhibitor of metalloproteinase-1 (TIMP-1) regulates mesenchymal stem cells through let-7f microRNA and Wnt/β-catenin signaling. Virginia Egea, et al. Proc Natl Acad Sci U S A. 2012 Feb 7;109(6):E309-E316. PMC3277529, F1
Pathway figure: Proposed model for TIMP-1–mediated suppression of the Wnt/Beta-catenin pathway via let-7f in human mesenchymal stem cells (hMSCs)
